A biochemical reaction

Equation:
3-Methylbutanoyl-CoA + 3 Malonyl-CoA <=> 4 CoA + 3 CO2 + Phlorisovalerophenone

Compounds:
- CoA (C00010, C21H36N7O16P3S)
- CO2 (C00011, CO2)
- Malonyl-CoA (C00083, C24H38N7O19P3S)
- 3-Methylbutanoyl-CoA (C02939, C26H44N7O17P3S)
- Phlorisovalerophenone (C07350, C11H14O4)

Substrate-product pairs:
- CoA / Malonyl-CoA (RC00004)
- CoA / 3-Methylbutanoyl-CoA (RC00004)

The reaction described above: isovaleryl-CoA:malonyl-CoA acyltransferase
KEGG reaction R05331

Enzymes:
- phloroisovalerophenone synthase (EC 2.3.1.156)

Cross-references:
- RHEA: 23575
